A compound

Reactions:
  Heme <=> this compound (R00313)

Pathways:
  Porphyrin metabolism (map00860)

This compound is Catalase.
KEGG compound C05784

Cross-references:
  CAS: 9001-05-2
  PubChem: 8079
